Curated chemical-gene interactions, Comparative Toxicogenomics Database
Organism: Macaca fascicularis

The compound results in decreased expression of protein:
- LHB (PMID 21657270)

Compound: relugolix (MeSH C561634)
